Compound: Iminoerythrose 4-phosphate
KEGG compound C12215
Also called: Imino-D-erythrose 4-phosphate

## Properties
  Formula: C4H10NO6P
  Exact mass: 199.0246
  Mol weight: 199.0991

## Reactions
  Aminofructose 6-phosphate + D-Ribose 5-phosphate <=> Iminoerythrose 4-phosphate + Sedoheptulose 7-phosphate (R06590, EC 2.2.1.1)
  Iminoerythrose 4-phosphate + Phosphoenolpyruvate + H2O <=> AminoDAHP + Orthophosphate (R06591)

## Pathways
  Biosynthesis of ansamycins (map01051)
  Biosynthesis of secondary metabolites (map01110)

## Cross-references
  PubChem: 14360
  ChEBI: 31692
  3DMET: B05619
  NIKKAJI: J1.682.370H
